LINC01527 (Homo sapiens): relations recorded in Comparative Toxicogenomics Database

LINC01527 is affected by Lactic Acid [PMID 30851411]; formaldehyde [PMID 27664576]; sodium arsenite [PMID 34032870].